References for The Phage Portal Protein 1 (PPP1) Family (TC 1.W.1)
============================================================

Lokareddy, R.K., R.S. Sankhala, A. Roy, P.V. Afonine, T. Motwani, C.M. Teschke, K.N. Parent, and G. Cingolani. (2017). Portal protein functions akin to a DNA-sensor that couples genome-packaging to icosahedral capsid maturation. Nat Commun 8: 14310.